Participants:
- 3,5-dichlorocatechol: CHEBI:15788; formula C6H4Cl2O2, charge 0; SMILES Oc1cc(Cl)cc(Cl)c1O
- O2 [dioxygen]: CHEBI:15379; formula O2, charge 0; SMILES O=O
- (2E,4E)-2,4-dichloromuconate [2,4-dichloro-cis,cis-muconate(2−)]: CHEBI:11438; formula C6H2Cl2O4, charge -2; SMILES O=C([O-])/C=C(Cl)\C=C(\Cl)C(=O)[O-]
- 2 x H(+) [hydron]: CHEBI:15378; formula H, charge 1; SMILES [H+]
Reaction SMILES (left to right): OC1=CC(Cl)=CC(Cl)=C1O.O=O>>O=C([O-])/C=C(Cl)\C=C(\Cl)C(=O)[O-].[H+].[H+]
Status: approved, chemically balanced.

Enzymes curated in Swiss-Prot (7 proteins, 6 organisms):
- Pseudomonas sp. (strain P51): tcbC, Chlorocatechol 1,2-dioxygenase (P27098; experimental; PMID:2013566)
- Rhodococcus opacus (Nocardia opaca): clcA, 4-chlorocatechol 1,2-dioxygenase (O67987; experimental; PMID:7813460)
- Burkholderia cepacia (Pseudomonas cepacia): tfdC, Chlorocatechol 1,2-dioxygenase (P0A397; by similarity)
- Cupriavidus pinatubonensis (strain JMP 134 / LMG 1197) (Cupriavidus necator (strain JMP 134)): tfdC, Chlorocatechol 1,2-dioxygenase (P0A396; by similarity)
- Delftia acidovorans (Pseudomonas acidovorans) (Comamonas acidovorans): tfdC, Chlorocatechol 1,2-dioxygenase 1 (P83115; curator inference; PMID:12213933); Chlorocatechol 1,2-dioxygenase 2 (P83116; curator inference; PMID:12213933)
- Pseudomonas putida (Arthrobacter siderocapsulatus): clcA, Chlorocatechol 1,2-dioxygenase (P11451; by similarity)

Literature: PMID:12107120, PMID:9495745, PMID:2013566

These participants make up RHEA:48572: 3,5-dichlorocatechol + O2 = (2E,4E)-2,4-dichloromuconate + 2 H(+)
Cross-references: MetaCyc RXN-9855; KEGG R05407
Comment: Published in: https://doi.org/10.1007/BF00409724 Pieper, D.H., Reineke, W., Engesser, KH. et al. Metabolism of 2,4-dichlorophenoxyacetic acid, 4-chloro-2-methylphenoxyacetic acid and 2-methylphenoxyacetic acid by Alcaligenes eutrophus JMP 134. Arch. Microbiol. 150, 95–102 (1988).
